MNXR161092: Phospholipid: diacylglycerol acyltransferase (20:5(5Z,8Z,11Z,14Z,17Z)/20:5(5Z,8Z,11Z,14Z,17Z)/20:4(5Z,8Z,11Z,14Z))

Reaction: 1,2-Diacyl-sn-glycerol(20:5(5Z,8Z,11Z,14Z,17Z)/20:5(5Z,8Z,11Z,14Z,17Z)) + Phosphatidylethanolamine(16:0/20:4(5Z,8Z,11Z,14Z)) = Triacylglycerol (20:5(5Z,8Z,11Z,14Z,17Z)/20:5(5Z,8Z,11Z,14Z,17Z)/20:4(5Z,8Z,11Z,14Z)) + 1-hexadecanoyl-sn-glycero-3-phosphoethanolamine
Not balanced or not checked.

The same reaction in each source database:
- BiGG PLDAGAT_EPA_EPA_ARA_PE_10_c (Phospholipid: diacylglycerol acyltransferase (20:5(5Z,8Z,11Z,14Z,17Z)/20:5(5Z,8Z,11Z,14Z,17Z)/20:4(5Z,8Z,11Z,14Z))): 1-Acyl-sn-glycero-3-phosphoethanolamine (n-C16:0) + Triacylglycerol (20:5(5Z,8Z,11Z,14Z,17Z)/20:5(5Z,8Z,11Z,14Z,17Z)/20:4(5Z,8Z,11Z,14Z)) = 1,2-Diacyl-sn-glycerol(20:5(5Z,8Z,11Z,14Z,17Z)/20:5(5Z,8Z,11Z,14Z,17Z)) + Phosphatidylethanolamine(16:0/20:4(5Z,8Z,11Z,14Z))
